Caption: The crossroad of metabolism, protein homeostasis, and cellular response to the stress pathway and ageing
Paper: The Highlighted Roles of Metabolic and Cellular Response to Stress Pathways Engaged in Circulating hsa-miR-494-3p and hsa-miR-661 in Alzheimer’s Disease. Zohreh Hojati, et al. Iran Biomed J. 2021 Jan;25(1):62-67. PMC7748118, F2
Pathway figure: Crossroad of metabolism, protein homeostasis, and cellular response to the stress pathway and ageing
